6,8a-Seco-6,8a-deoxy-5-oxoavermectin ''1a'' aglycone + NADPH + Oxygen <=> 5-Oxoavermectin ''1a'' aglycone + NADP+ + H2O
KEGG reaction R06467

## Equation
6,8a-Seco-6,8a-deoxy-5-oxoavermectin ''1a'' aglycone + NADPH + Oxygen <=> 5-Oxoavermectin ''1a'' aglycone + NADP+ + H2O

## Compounds
- H2O (C00001, H2O)
- NADPH (C00005, C21H30N7O17P3)
- NADP+ (C00006, C21H29N7O17P3)
- Oxygen (C00007, O2)
- 6,8a-Seco-6,8a-deoxy-5-oxoavermectin ''1a'' aglycone (C11977, C34H48O7)
- 5-Oxoavermectin ''1a'' aglycone (C11978, C34H46O8)

## Substrate-product pairs
- NADPH / NADP+ (RC00001)
- 6,8a-Seco-6,8a-deoxy-5-oxoavermectin ''1a'' aglycone / 5-Oxoavermectin ''1a'' aglycone (RC01527)

## Pathways
- Biosynthesis of 12-, 14- and 16-membered macrolides (map00522)
- Metabolic pathways (map01100)
- Biosynthesis of secondary metabolites (map01110)

## Modules
- Avermectin biosynthesis, 2-methylbutanoyl-CoA/isobutyryl-CoA => 6,8a-Seco-6,8a-deoxy-5-oxoavermectin 1a/1b aglycone => avermectin A1a/B1a/A1b/B1b (M00777)

## Enzymes
- (EC 1.14.-.-)

## Orthologs
- cytochrome P450 hydroxylase (aveE, CYP171A, K14372)

## Comment
- cytochrome P450 hydroxylase,AveE
